# yrrL

Organism: Bacillus subtilis 168
Source: DBTBS 4.1

Genes
Genes Synonyms Direction Genome position Function COG ID
yrrL
- 2795887..2796969 COG1559R

Operon evidence: Genome analysis
Reference:

Promoters

Binding factor Regulation Location Absolute position Binding seq.(cis-element) Experimental evidence
Spo0A Negative ND ND ND Molle V, et al. (2003): GS CH

Terminator

Terminator sequence Absolute position Position from stop codon Free energy [kcal/mol] Downstream of
AAAAAATGAGAAATAAAAGGAGAGCAAAAAGCTCTCCTTTTGTTCGCTTTCC
                  >>>>>>>     <<<<<<<
2795866..2795884
3..21
-14.2
yrrL
